Betuletol, a Propolis Component, Suppresses IL-33 Gene Expression and Effective against Eosinophilia
Betuletol, a Propolis Component, Suppresses IL-33 Gene Expression and Effective against Eosinophilia. Aurpita Shaha, et al. Molecules. 2022 Sep;27(17):5459. PMC9457836, F5

(A) Schematic diagram of IL-33 mRNA expression. Pollen/PMA stimulation of epithelial cells causes activation of PKCδ/HSP90/ERK signaling, which causes the expression of the IL-33 gene (B) schematic diagram of IL-33/ST2 signaling pathway. IL-33 is the ligand for ST2. It activates the ST2L/IL-1RAcP dimers or is neutralized by binding to sST2. The interaction of IL-33 with ST2 leads to the recruitment of MyD88, which results in the activation of MAPK-ERK and NF-κB, ultimately inducing related gene expression. Inhibition of ERK by betuletol may block the PKCδ/HSP90/ERK-mediated IL-33 mRNA expression and/or, IL-33/ST2-mediated inflammatory reactions. MyD88, myeloid differentiation primary response protein 88; MAPK, mitogen-activated protein kinase; NF-κB, the transcription factor nuclear factor-κB. Illustration created with BioRender.com.

Candidate Homo sapiens genes, from OCR of the figure and alias matching: MYD88, IRAK1, ST2, IL33, IL5, IL6, IL13
